MNXR100246: L-alanine/L-glutamine Na-dependent exchange (Gln-L in)

Reaction: L-alanine [side 1] + Na(+) [side 2] + L-glutamine [side 2] = L-alanine [side 2] + Na(+) [side 1] + L-glutamine [side 1]
Mass and charge balanced. Transport between compartments.

The same reaction in each source database:
- BiGG GLNALANaEx (L-alanine/L-glutamine Na-dependent exchange (Gln-L in)): L-Glutamine [cytosol] + Sodium [cytosol] + L-Alanine [extracellular] = L-Alanine [cytosol] + L-Glutamine [extracellular] + Sodium [extracellular]
- VMH GLNALANaEx: Sodium [extracellular] + L-alanine [cytosol] + L-glutamine [extracellular] => Sodium [cytosol] + L-alanine [extracellular] + L-glutamine [cytosol]
